Organism: Homo sapiens

Steps in order:

Reaction 1: EPO:phospho-EPOR:phospho-JAK2:LYN:IRS2 binds STAT5
STAT5 (STAT5A or STAT5B) binds the phosphorylated cytoplasmic domain of EPOR via phosphotyrosine-343 and phosphotyrosine-479 of EPOR (Chretien et al. 1996, McGraw et al. 2012, and inferred from mouse homologs). STAT5 may also bind the EPOR complex indirectly via CRKL (Ota et al. 1998).
2 STAT5A,STAT5B [cytosol] + EPO:p-8Y-EPOR:p-12Y-JAK2:LYN:IRS2 [plasma membrane] => EPO:p-8Y-EPOR:p-12Y-JAK2:LYN:IRS2:STAT5 [plasma membrane]
Where:
  STAT5A,STAT5B = any of STAT5A, STAT5B
  EPO:p-8Y-EPOR:p-12Y-JAK2:LYN:IRS2 = complex of p-8Y-EPOR:p-12Y-JAK2:LYN:IRS2, EPO
  p-8Y-EPOR:p-12Y-JAK2:LYN:IRS2 = complex of 2 p-12Y-JAK2, 2 LYN, 2 p-8Y-EPOR, 2 IRS2
  p-12Y-JAK2: with O4'-phospho-L-tyrosine at 868, O4'-phospho-L-tyrosine at 966, O4'-phospho-L-tyrosine at 972, O4'-phospho-L-tyrosine at 1008, O4'-phospho-L-tyrosine at 813, O4'-phospho-L-tyrosine at 119, O4'-phospho-L-tyrosine at 221, O4'-phospho-L-tyrosine at 372, O4'-phospho-L-tyrosine at 373, O4'-phospho-L-tyrosine at 570, O4'-phospho-L-tyrosine at 637, O4'-phospho-L-tyrosine at 1007
  p-8Y-EPOR: with O4'-phospho-L-tyrosine at 368, O4'-phospho-L-tyrosine at 426, O4'-phospho-L-tyrosine at 454, O4'-phospho-L-tyrosine at 456, O4'-phospho-L-tyrosine at 468, O4'-phospho-L-tyrosine at 485, O4'-phospho-L-tyrosine at 489, O4'-phospho-L-tyrosine at 504
  EPO:p-8Y-EPOR:p-12Y-JAK2:LYN:IRS2:STAT5 = complex of 2 STAT5A,STAT5B, EPO:p-8Y-EPOR:p-12Y-JAK2:LYN:IRS2
Evidence (PubMed): 8861946, 22509308, 9837784
Follows, from another pathway: Phospho-JAK2 phosphorylates EPOR
Followed by: step 2

Reaction 2: JAK2 and LYN phosphorylate STAT5 in EPO:phospho-EPOR:phospho-JAK2:LYN:IRS2
After STAT5 binds the EPO:EPOR complex, phosphorylated JAK2 and LYN phosphorylate STAT5 (STAT5A or STAT5B) (Gouilleux et al. 1995, Pallard et al. 1995, Hoefsloot et al. 1997, Miura et al. 1998, Oda et al. 1998, Okajima et al. 1998, Erickson-Miller et al. 2000, and inferred from mouse homologs). STAT5A (MGH-STAT5) is phosphorylated on tyrosine-694 (Gouilleux et al. 1995, Arcasoy et al. 1999). Activation of STAT5 appears to be impaired in myelodysplastic syndrome (Hoefsloot et al. 1997). IGF-I enhances STAT5 phosphorylation in response to EPO (Okajima et al. 1998).
2 ATP [cytosol] + EPO:p-8Y-EPOR:p-12Y-JAK2:LYN:IRS2:STAT5 [plasma membrane] => 2 ADP [cytosol] + EPO:p-8Y-EPOR:p-12Y-JAK2:LYN:IRS2:p-STAT5 [plasma membrane]
Catalyst: EPO:p-8Y-EPOR:p-12Y-JAK2:LYN:IRS2:STAT5 [plasma membrane], protein tyrosine kinase activity (EC 2.7.10.2)
Where:
  EPO:p-8Y-EPOR:p-12Y-JAK2:LYN:IRS2:p-STAT5 = complex of EPO:p-8Y-EPOR:p-12Y-JAK2:LYN:IRS2, 2 p-STAT5A, p-STAT5B
  p-STAT5A, p-STAT5B = any of p-Y694-STAT5A, p-Y699-STAT5B
  p-Y694-STAT5A: with O4'-phospho-L-tyrosine at 694
  p-Y699-STAT5B: with O4'-phospho-L-tyrosine at 699
Evidence (PubMed): 9923445, 9657743, 9722506, 11007921, 7744007, 9587401, 9057652, 7608147
Followed by: step 3

Reaction 3: p-STAT5 dissociates from EPO:phospho-EPOR:phospho-JAK2:LYN:IRS2
After being phosphorylated, phospho-STAT5 (STAT5A or STAT5B) dissociates from the EPO:EPOR complex, dimerizes, and transits to the nucleus where it activates transcription of target genes (Oda et al. 1998, and inferred from mouse homologs).
EPO:p-8Y-EPOR:p-12Y-JAK2:LYN:IRS2:p-STAT5 [plasma membrane] => EPO:p-8Y-EPOR:p-12Y-JAK2:LYN:IRS2 [plasma membrane] + 2 p-STAT5A, p-STAT5B [cytosol]
Evidence (PubMed): 9657743
Leads on, in another pathway, to: p-STAT5 dimerizes

Genes (7): EPO, EPOR, IRS2, JAK2, LYN, STAT5A, STAT5B

Pathway: Erythropoietin activates STAT5
Reactome R-HSA-9027283; GO: positive regulation of receptor signaling pathway via STAT (GO:1904894)

Parent pathway: Signaling by Erythropoietin

STAT5 (STAT5A or STAT5B) directly binds the phosphorylated cytoplasmic domain of EPOR, where it is phosphorylated by JAK2 and LYN (Oda et al. 1998, inferred from mouse homologs, reviewed in Kuhrt and Wojchowski 2015). Phosphorylated STAT5 then dissociates from EPOR, dimerizes, and transits to the nucleus where it activates gene expression.
Evidence (PubMed): 25887776, 9657743